aristolactam I
Homo sapiens, Comparative Toxicogenomics Database, MeSH C121135

Effects on cell and tissue processes:
- aristolactam I results in decreased AMP biosynthetic process, in Kidney Cortex, Kidney Tubules, Proximal, Epithelial Cells, Cell Line (PMID 38428544)
- aristolactam I results in increased negative regulation of glutathione biosynthetic process, in Kidney Cortex, Kidney Tubules, Proximal, Epithelial Cells, Cell Line (PMID 38428544)
- aristolactam I results in increased negative regulation of mitochondrial membrane potential, in Kidney Cortex, Kidney Tubules, Proximal, Epithelial Cells, Cell Line (PMID 38428544)
- aristolactam I results in increased positive regulation of ATP biosynthetic process, in Kidney Cortex, Kidney Tubules, Proximal, Epithelial Cells, Cell Line (PMID 38428544)
- aristolactam I results in increased UTP biosynthetic process, in Kidney Cortex, Kidney Tubules, Proximal, Epithelial Cells, Cell Line (PMID 38428544)
